Pathway figure: The Hippo Pathway Kinases LATS1/2 Suppress Cancer Immunity
Paper: The Hippo Pathway Kinases LATS1/2 Suppress Cancer Immunity. Toshiro Moroishi, et al. Cell. ;167(6):1525-1539.e17. PMC5512418, F7
Automatic matches of the figure's words to Homo sapiens gene names (unchecked): LATS1, LATS2, MYD88
Automatic matches of the figure's words to Mus musculus gene names (unchecked): Lats1, Lats2, Myd88

Caption: Poorly immunogenic tumor cells evade host immune defenses, despite expressing antigenic neoepitopes. LATS1/2 deletion in tumor cells stimulates nucleic-acid-rich EV secretion, which induces a type I IFN response via the TLRs-MYD88/TRIF pathway. Type I IFN stimulates multiple components of host immune responses, including cross-presentation of tumor-derived antigens by antigen-presenting cells and T cell activation. Activated T cells, in turn, facilitate tumor-specific responses of cytotoxic T cells and antibody production by B cells, promoting tumor destruction. Thus, loss of LATS1/2 in tumors leads to the rejection of both LATS1/2-deficient and LATS1/2-adequate tumor cells by enhancing host anti-tumor immune responses.
